Relations of Homo sapiens RNU6-1258P in Comparative Toxicogenomics Database, through Pathway Commons

RNU6-1258P is affected by Glyphosate [PMID 28711546].